Pathway: LPS lipid A biosynthesis
Organism: Acinetobacter baumannii (strain SDF)

Class: Bacterial outer membrane biogenesis

Member: Bifunctional protein GlmU, gene glmU (ABSDF3568), UniProt B0VPT6, EC 2.7.7.23, 2.3.1.157
  alpha-D-glucosamine 1-phosphate + acetyl-CoA = N-acetyl-alpha-D-glucosamine 1-phosphate + CoA + H(+) [RHEA:13725]
  N-acetyl-alpha-D-glucosamine 1-phosphate + UTP + H(+) = UDP-N-acetyl-alpha-D-glucosamine + diphosphate [RHEA:13509]
  Cofactors: Mg(2+)
  Location: Cytoplasm
  Function: Catalyzes the last two sequential reactions in the de novo biosynthetic pathway for UDP-N-acetylglucosamine (UDP-GlcNAc). The C-terminal domain catalyzes the transfer of acetyl group from acetyl coenzyme A to glucosamine-1-phosphate (GlcN-1-P) to produce N-acetylglucosamine-1-phosphate (GlcNAc-1-P), which is converted into UDP-GlcNAc by the transfer of uridine 5-monophosphate (from uridine 5-triphosphate), a reaction catalyzed by the N-terminal domain.
  Evidence for the pathway: by sequence model
Member: UDP-3-O-acylglucosamine N-acyltransferase, gene lpxD (ABSDF1688), UniProt B0VMV2, EC 2.3.1.191
  a UDP-3-O-[(3R)-3-hydroxyacyl]-alpha-D-glucosamine + a (3R)-hydroxyacyl-[ACP] = a UDP-2-N,3-O-bis[(3R)-3-hydroxyacyl]-alpha-D-glucosamine + holo-[ACP] + H(+) [RHEA:53836]
  Function: Catalyzes the N-acylation of UDP-3-O-acylglucosamine using 3-hydroxyacyl-ACP as the acyl donor. Is involved in the biosynthesis of lipid A, a phosphorylated glycolipid that anchors the lipopolysaccharide to the outer membrane of the cell.
  Evidence for the pathway: by sequence model
